Organism: Bos taurus
Type: enzyme
EC: 7.2.2.13
General function: Inorganic ion transport and metabolism
Specific function: This is the catalytic component of the active enzyme, which catalyzes the hydrolysis of ATP coupled with the exchange of sodium and potassium ions across the plasma membrane. This action creates the electrochemical gradient of sodium and potassium, providing the energy for active transport of various nutrients (By similarity).

Associated metabolites
Magnesium; Potassium; Sodium; ADP; Phosphate

Pathways
Kidney Function (SMP0119376); Trehalose Degradation (SMP0087263)

Protein: Sodium/potassium-transporting ATPase subunit alpha-2 (gene ATP1A2, UniProt A2VDL6, BMDBP00158)